EC 2.5.1.29: geranylgeranyl diphosphate synthase (BRENDA) (part 5 of 8)
Reaction: (2E,6E)-farnesyl diphosphate + isopentenyl diphosphate = diphosphate + geranylgeranyl diphosphate

Protein in Micrococcus luteus: the activities of EC 2.5.1.1 and EC 2.5.1.29 may be a mixture of 2 enzymes or a single enzyme with two independent catalytic sites, see EC 2.5.1.1 [Sagami 1985a, Sagami 1981a]; studied in [Shinka 1975]
Natural substrates and products in Micrococcus luteus: (E,E)-farnesyl diphosphate + isopentenyl diphosphate -> geranylgeranyl diphosphate + diphosphate [Sagami 1985a, Sagami 1981a, Shinka 1975]; geranyl diphosphate + 2 isopentenyl diphosphate -> geranylgeranyl diphosphate + 2 diphosphate [Sagami 1985a, Sagami 1981a, Shinka 1975]; dimethylallyl diphosphate + 3 isopentenyl diphosphate -> geranylgeranyl diphosphate + 3 diphosphate (preferred substrate) [Shinka 1975]
Substrates and products in Micrococcus luteus: (E)-3-methyl-2-dodecenyl diphosphate + isopentenyl diphosphate -> (2E,5E)-3,6-dimethylpentadeca-2,5-dien-1-yl diphosphate + diphosphate (45% of the activity with farnesyl diphosphate) [Sagami 1985a]; E-3-methyl-2-undecenyl diphosphate + isopentenyl diphosphate -> ? (53% of the activity with farnesyl diphosphate) [Sagami 1985a]; (E)-3-methyl-2-dodecenyl diphosphate + isopentenyl diphosphate -> (2E,5E)-3,6-dimethylpentadeca-2,5-dien-1-yl diphosphate + diphosphate [Sagami 1981a]; dimethylallyl diphosphate + 3 isopentenyl diphosphate -> geranylgeranyl diphosphate + 3 diphosphate [Sagami 1981a]; trans-3-methyl-2-octenyl diphosphate + isopentenyl diphosphate -> ? (similar activity as with dimethylallyl diphosphate) [Sagami 1981a]; trans-3-methyl-2-pentenyl diphosphate + isopentenyl diphosphate -> ? (33% of activity with dimethylallyl diphosphate) [Sagami 1981a]; cis-3-methyl-2-hexenyl diphosphate + isopentenyl diphosphate -> ? (14% of activity with dimethylallyl diphosphate) [Shinka 1975]; cyclopentylideneethyl diphosphate + isopentenyl diphosphate -> ? (13% of activity with dimethylallyl diphosphate) [Shinka 1975]; geranyl diphosphate + 2 isopentenyl diphosphate -> geranylgeranyl diphosphate + 2 diphosphate (product: approx. 30% of activity with dimethylallyl diphosphate) [Shinka 1975]
Metals and ions in Micrococcus luteus: Mg2+ (required for activity) [Sagami 1985a, Sagami 1981a]; Mg2+ (optimal activation of farnesyl-transferring activity at 1 mM, optimal activation of dimethylallyl-transferring activity at 3 mM) [Sagami 1985a, Sagami 1981a]; Mn2+ (slight activation) [Sagami 1985a, Sagami 1981a]
Activators (+) in Micrococcus luteus: Triton X-100 (stimulates farnesyl-transferring activity, inhibits dimethylallyl-transferring activity) [Sagami 1985a, Sagami 1981a]; Tween 80 (stimulates) [Sagami 1985a, Sagami 1981a]
Inhibitors (-) in Micrococcus luteus: diphosphate [Sagami 1985a]; farnesyl diphosphate [Sagami 1985a]; Triton X-100 (stimulates farnesyl-transferring activity, inhibits dimethylallyl-transferring activity) [Sagami 1985a, Sagami 1981a]; diphosphate (10 mM, complete inhibition) [Sagami 1981a]
KM in Micrococcus luteus: 0.008 mM for isopentenyl diphosphate (cosubstrate dimethylallyl diphosphate at 0.175 mM) [Sagami 1981a]; 0.062 mM for dimethylallyl diphosphate [Sagami 1981a]
Specific activity in Micrococcus luteus: 0.0182 µmol/min/mg [Sagami 1981a]
Molecular weight in Micrococcus luteus: 70000 Da (gel filtration) [Sagami 1985a, Sagami 1981a]
pH optimum in Micrococcus luteus: 7.7 [Sagami 1985a]
Storage in Micrococcus luteus: -20°C, at least 1 week, no loss of activity [Sagami 1985a]
Purification in Micrococcus luteus: ammonium sulfate, DEAE-Sephadex, hydroxylapatite, Sephadex G-100, enzyme fraction may be a mixture of EC 2.5.1.1 and EC 2.5.1.29 or a single enzyme with two independent catalytic sites, see EC 2.5.1.1 [Sagami 1981a]

Protein in Pantoea ananatis: overexpressed in Escherichia coli [Wiedemann 1993]; studied in [Noike 2008]; type II enzyme [Noike 2009]
Natural substrates and products in Pantoea ananatis: (E,E)-farnesyl diphosphate + isopentenyl diphosphate -> geranylgeranyl diphosphate + diphosphate [Wiedemann 1993]; dimethylallyl diphosphate + 3 isopentenyl diphosphate -> geranylgeranyl diphosphate + 3 diphosphate [Wiedemann 1993]; geranyl diphosphate + 2 isopentenyl diphosphate -> geranylgeranyl diphosphate + 2 diphosphate [Wiedemann 1993]
Substrates and products in Pantoea ananatis: farnesyl diphosphate + isopentenyl diphosphate -> diphosphate + geranylgeranyl diphosphate [Wiedemann 1993]; farnesyl diphosphate + isopentenyl diphosphate -> diphosphate + geranylgeranyl diphosphate (type II geranylgeranyl diphosphate synthase utilizes a mechanism of chain length determination, which requires subunit interaction in the homooligomeric enzyme) [Noike 2008]; (E,E)-farnesyl diphosphate + isopentenyl diphosphate -> diphosphate + geranylgeranyl diphosphate [Noike 2009]
KM in Pantoea ananatis: 0.009 mM for geranyl diphosphate [Wiedemann 1993]; 0.011 mM for farnesyl diphosphate [Wiedemann 1993]; 0.036 mM for isopentenyl diphosphate [Wiedemann 1993]
Variants in Pantoea ananatis: A89F (mutant enzyme yields shorter products than the wild-type enzyme. Substrate specificity is almost identical to that of farnesyl diphosphate synthase) [Noike 2008]; A89H (mutant enzyme yields shorter products than the wild-type enzyme. Substrate specificity is almost identical to that of farnesyl diphosphate synthase) [Noike 2008]; A89L (mutant enzyme yields shorter products than the wild-type enzyme) [Noike 2008]; H87A (activity using geranylgeranyl diphosphate as the substrate is undetectable) [Noike 2008]; I121A (mutant enzyme yields longer products than the wild-type enzyme) [Noike 2008]; L127A (approximately 20% of wild-type activity) [Noike 2008]; L128A (mutant enzyme is completely inactive) [Noike 2008]; V125A (mutant enzyme yields longer products than the wild-type enzyme) [Noike 2008]; L162A (nop change in chain length of product) [Noike 2009]; L162A/V163A (altered substrate specificity, hardly accepts dimethylallyl diphosphate as substrate. Yields the products with the same chain-length with those of wild type) [Noike 2009]
Molecular weight in Pantoea ananatis: 130000 Da (tetramer, non-denaturing PAGE) [Noike 2008]; 240000 Da (octamer, non-denaturing PAGE) [Noike 2008]
Cloning in Pantoea ananatis: expression in Escherichia coli [Wiedemann 1993]; GGPS and the mutant enzymes are expressed in Escherichia coli as inclusion bodies [Noike 2008]
Purification in Pantoea ananatis: recombinant enzyme, urea, DEAE-52 [Wiedemann 1993]
Names used in Pantoea ananatis: GGPS [Noike 2008]; type II geranylgeranyl diphosphate synthase [Noike 2008]

Protein in Cucurbita pepo: pumpkin [Ogura 1985]; studied in [Shinka 1974, Ogura 1972, Shinka 1975]
Natural substrates and products in Cucurbita pepo: (E,E)-farnesyl diphosphate + isopentenyl diphosphate -> geranylgeranyl diphosphate + diphosphate [Ogura 1985, Shinka 1974, Ogura 1972, Shinka 1975]; geranyl diphosphate + 2 isopentenyl diphosphate -> geranylgeranyl diphosphate + 2 diphosphate [Ogura 1985, Ogura 1972]; geranyl diphosphate + 2 isopentenyl diphosphate -> geranylgeranyl diphosphate + 2 diphosphate (preferred substrate) [Shinka 1975]
Substrates and products in Cucurbita pepo: (E,E)-farnesyl diphosphate + isopentenyl diphosphate -> geranylgeranyl diphosphate + diphosphate (product: E,E)-geranylgeranyl diphosphate) [Ogura 1985]; 3-methyl-2-alkenyl diphosphate + isopentenyl diphosphate -> ? (a number of 3-methyl-2-alkenyl diphosphates ranging in carbon number from 6 to 13 act as substrates) [Ogura 1985]; geranyl diphosphate + 2 isopentenyl diphosphate -> geranylgeranyl diphosphate + 2 diphosphate (product: E,E)-geranylgeranyl diphosphate) [Ogura 1985]; geranyl diphosphate + 2 isopentenyl diphosphate -> geranylgeranyl diphosphate + 2 diphosphate (product: exclusively geranylgeranyl diphosphate) [Ogura 1972]; 3,8-dimethyl-2-nonenyl diphosphate + isopentenyl diphosphate -> ? (59% of activity with dimethylallyl diphosphate) [Shinka 1975]; 6,7-dihydrogeranyl diphosphate + isopentenyl diphosphate -> ? (87% of activity with dimethylallyl diphosphate) [Shinka 1975]; 8,8'-bisnorgeranyl diphosphate + isopentenyl diphosphate -> ? (107% of activity with dimethylallyl diphosphate) [Shinka 1975]; cis-3-methyl-2-hexenyl diphosphate + isopentenyl diphosphate -> ? (56% of activity with dimethylallyl diphosphate) [Shinka 1975]; cyclopentylideneethyl diphosphate + isopentenyl diphosphate -> ? (13% of activity with dimethylallyl diphosphate) [Shinka 1975]
Metals and ions in Cucurbita pepo: Mg2+ (required for activity) [Ogura 1985, Shinka 1974, Ogura 1972]; Mg2+ (less effective than Mn2+) [Ogura 1985, Shinka 1974]; Mn2+ (activates much more effectively than Mg2+) [Ogura 1985]; Mn2+ (required for activity) [Ogura 1972]
KM in Cucurbita pepo: 0.0017 mM for farnesyl diphosphate [Ogura 1985]
Source tissue in Cucurbita pepo: seed [Ogura 1985]; seed (activity increases markedly as germination proceeds) [Shinka 1974]; fruit [Ogura 1972]
pH optimum in Cucurbita pepo: 7 [Ogura 1985]
Storage in Cucurbita pepo: -20°C, at least 1 week, no loss of activity [Ogura 1985, Ogura 1972]
Purification in Cucurbita pepo: DEAE-Sephadex [Ogura 1972]

Protein in Sinapis alba: mustard [Laferriere 1991]; GGPS1 (Q43133) [Kloer 2006]
Natural substrates and products in Sinapis alba: (E,E)-farnesyl diphosphate + isopentenyl diphosphate -> geranylgeranyl diphosphate + diphosphate [Laferriere 1991]; geranyl diphosphate + 2 isopentenyl diphosphate -> geranylgeranyl diphosphate + 2 diphosphate [Laferriere 1991]; trans,trans-farnesyl diphosphate + isopentenyl diphosphate -> diphosphate + geranylgeranyl diphosphate [Kloer 2006]
Substrates and products in Sinapis alba: dimethylallyl diphosphate + 3 isopentenyl diphosphate -> geranylgeranyl diphosphate + 3 diphosphate [Laferriere 1991]; trans,trans-farnesyl diphosphate + isopentenyl diphosphate -> diphosphate + geranylgeranyl diphosphate (product: enzyme-product complex structure) [Kloer 2006]
Metals and ions in Sinapis alba: Mg2+ (the enzyme structure contains two DDxxD motifs and three Mg2+ ions) [Kloer 2006]
Inhibitors (-) in Sinapis alba: Aminophenylethyl diphosphate [Laferriere 1991]; nitrogen-containing bisphosphonates (bind to the A-site, structure, overview) [Kloer 2006]
KM in Sinapis alba: 0.002 mM for dimethylallyl diphosphate [Laferriere 1991]; 0.033 mM for isopentenyl diphosphate [Laferriere 1991]
Specific activity in Sinapis alba: 4300000 cpm/mg [Laferriere 1991]
Localisation in Sinapis alba: etioplast [Laferriere 1991]
Subunits in Sinapis alba: dimer (2 * 38000, SDS-PAGE) [Laferriere 1991]; the enzyme structure harbors eleven alpha-helices typical for the FPP synthase family enzymes, the enzyme structure contains two DDxxD motifs and three Mg2+ ions [Kloer 2006]
Molecular weight in Sinapis alba: 38000 Da (2 * 38000, SDS-PAGE) [Laferriere 1991]; 74000 Da (gel filtration) [Laferriere 1991]
Crystal structure in Sinapis alba: purified recombinant wild-type of selenomethionine-labeled enzyme, 20 mg/mL protein in 10 mM Tris-HCl, pH 7.9, 10 mM MgCl2, 100 mM NaCl, and 0.5 mM tris(2-carboxyethyl)phosphine, crystals of SeMet-labeled enzyme are obtained by vapor diffusion with hanging drops that contain a 1:1 mixture of protein solution and reservoir buffer D, the latter containing 100 mM sodium acetate, pH 4.4, 40% v/v propanediol, 10 mM MgCl2, and 0.5 mM TCEP, liquid nitrogen freezing without the addition of a cryo protectant, a second crystal form is obtained with native enzyme using the same procedure but with reservoir buffer E containing 100 mM N-cyclohexyl-3-aminopropane sulfonic acid, pH 10.0, 200 mM NaCl, 9-11% PEG 8000, 10 mM MgCl2, and 0.5 mM TCEP, mixing with reservoir buffer E containing 30% v/v glycerol and flash-freezing in liquid nitrogen, X-ray diffraction structure determination and analysis at 1.8-2.0 A resolution, multiwavelength anomalous diffraction, soaking of native enzyme with FPP and Mg2+ fails, overview [Kloer 2006]
Cloning in Sinapis alba: expression of the His-tagged nezym ein Escherichia coli strain BL21(DE3) [Kloer 2006]
Purification in Sinapis alba: anion exchange chromatography, aminophenylethyl diphosphate affinity column [Laferriere 1991]; recombinant His-tagged enzyme from Escherichia coli strain BL21(DE3) by cobalt affinity chromatography [Kloer 2006]
Names used in Sinapis alba: geranylgeranyl diphosphate synthase [Kloer 2006]; GGPP synthase [Kloer 2006]; the enzyme belongs to the FPP synthase family [Kloer 2006]

Protein in Mus musculus: studied in [Yoshida 2006, Weivoda 2011]; Ggps1 (Q9WTN0) (gene GGPS1) [Jia 2016]
Natural substrates and products in Mus musculus: trans,trans-farnesyl diphosphate + isopentenyl diphosphate -> diphosphate + geranylgeranyl diphosphate [Yoshida 2006]; (2E,6E)-farnesyl diphosphate + isopentenyl diphosphate -> diphosphate + geranylgeranyl diphosphate [Weivoda 2011]
Metals and ions in Mus musculus: Mg2+ [Yoshida 2006]; Mn2+ [Yoshida 2006]
Inhibitors (-) in Mus musculus: digeranyl bisphosphonate (decreased intracellular GGPP levels in MC3T3-E1 pre-osteoblasts leading to impaired Rap1a geranylgeranylation. DGBP inhibits matrix mineralization in the MC3T3-E1 preosteoblasts) [Weivoda 2011]
Function in Mus musculus: malfunction (depletion of geranylgeranyl diphosphate by inhibitor statins leads to accumulation of farnesyl diphosphate, which activates nuclear hormone receptors stimulating osteoblast differentiation and bone formation. Statins directly inhibit HMG-CoA reductase, the first step of the isoprenoid biosynthesis pathway) [Weivoda 2011]; physiological function (the enzyme is required for synthesis of geranylgeranyl diphosphate which is required for e.g. Rap1a geranylgeranylation) [Weivoda 2011]; malfunction (specific deletion of geranylgeranyl diphosphate synthase 1 (Ggps1) in lung epithelium during fetal lung development results in neonatal respiratory distress syndrome-like disease. The knockout mice die at postnatal day 1 of respiratory failure, and the lungs show compensatory pneumonectasis, pulmonary atelectasis, and hyaline membranes. Lung malformations in Ggps1-deficient mice result from the failure of fetal lung branching morphogenesis. Ggps1 deletion blocks K-Ras geranylgeranylation and extracellular signal-related kinase 1 or 2/mitogen-activated protein kinase signaling, which in turn disturbs fibroblast growth factor 10 regulation on fetal lung branching morphogenesis. Ggps1 deficiency inhibits KRas/MAPK signaling, which in turn abrogates FGF10 regulation on fetal lung morphogenesis, phenotype, overview) [Jia 2016]; physiological function (geranylgeranyl diphosphate synthase modulates fetal lung branching morphogenesis possibly through controlling K-Ras prenylation. Enzyme GGPPS-controlled K-Ras prenylation and Erk1/2/MAPK signaling mediates FGF signaling on lung branching morphogenesis. FGF10 signaling is a principal pathway in regulating the development of various organs, including lung, mammary gland, kidney, and prostate) [Jia 2016]
Localisation in Mus musculus: cytosol [Weivoda 2011]
Source tissue in Mus musculus: MC3T3-E1 cell (an osteoblastic cell line, change of mRNA and protein expression of GGPPS and its activity in the cell-to-cell contact-induced differentiation of MC3T3-E1 cells, overview) [Yoshida 2006]; osteoblast [Yoshida 2006, Weivoda 2011]; MC3T3-E1 cell (pre-osteoblast line) [Weivoda 2011]; epithelium [Jia 2016]; lung [Jia 2016]
Variants in Mus musculus: inducible lung epithelium-specific GGPS1 knockout mice (SPC-rtTA/TetO-Cre/Ggps1flox/flox) are generated by crossing Ggps1flox/flox mice with SPC-rtTA mice and TetOCre mice. All mice are backcrossed for at least six generations to C57BL/6J strain background and are genotyped by genomic DNA PCR [Jia 2016]
Temperature optimum in Mus musculus: 30 °C (assay at) [Yoshida 2006]
Names used in Mus musculus: geranylgeranyl-pyrophosphate synthase [Yoshida 2006]; GGPP synthase [Yoshida 2006, Weivoda 2011]; GGPPS [Yoshida 2006, Weivoda 2011, Jia 2016]; geranylgeranyl pyrophosphate synthase [Weivoda 2011]; geranylgeranyl diphosphate synthase 1 [Jia 2016]; Ggps1 [Jia 2016]

Protein in Nicotiana tabacum: studied in [Orlova 2009]
Substrates and products in Nicotiana tabacum: (E,E)-farnesyl diphosphate + isopentenyl diphosphate -> diphosphate + geranylgeranyl diphosphate (isoforms TC5826 and TC11329, i.e. GGPPS2 and GGPPS1, respectively) [Orlova 2009]; dimethylallyl diphosphate + 3 isopentenyl diphosphate -> geranylgeranyl diphosphate + diphosphate (isoforms TC5826 and TC11329, i.e. GGPPS2 and GGPPS1, respectively) [Orlova 2009]; geranyl diphosphate + 2 isopentenyl diphosphate -> geranylgeranyl diphosphate + diphosphate (isoforms TC5826 and TC11329, i.e. GGPPS2 and GGPPS1, respectively) [Orlova 2009]
Metals and ions in Nicotiana tabacum: MgCl2 (Km value 0.51 mM for isoform GGPPS1, 0.19 mM for isoform GGPPS2) [Orlova 2009]
KM in Nicotiana tabacum: 0.00236 mM for geranyl diphosphate (GGPPS2) [Orlova 2009]; 0.00363 mM for geranyl diphosphate (GGPPS1) [Orlova 2009]; 0.0093 mM for isopentenyl diphosphate (heterodimer of GGPPS1 with geranyl phosphate synthase small subunit of Antirrhinum majus) [Orlova 2009]; 0.0155 mM for dimethylallyl diphosphate (GGPPS2) [Orlova 2009]; 0.0195 mM for dimethylallyl diphosphate (cosubstrate geranyl diphosphate, GGPPS2) [Orlova 2009]; 0.0197 mM for dimethylallyl diphosphate (cosubstrate geranyl diphosphate, GGPPS1) [Orlova 2009]; 0.0201 mM for dimethylallyl diphosphate (cosubstrate farnesyl diphosphate, GGPPS2) [Orlova 2009]; 0.0206 mM for isopentenyl diphosphate (GGPPS1) [Orlova 2009]; 0.0206 mM for isopentenyl diphosphate (GGPPS2) [Orlova 2009]; 0.0206 mM for isopentenyl diphosphate (heterodimer of GGPPS2 with geranyl phosphate synthase small subunit of Antirrhinum majus) [Orlova 2009]; 0.0228 mM for dimethylallyl diphosphate (GGPPS1) [Orlova 2009]; 0.0277 mM for dimethylallyl diphosphate (cosubstrate farnesyl diphosphate, GGPPS1) [Orlova 2009]; 0.0288 mM for farnesyl diphosphate (GGPPS1) [Orlova 2009]; 0.029 mM for dimethylallyl diphosphate (heterodimer of GGPPS2 with geranyl phosphate synthase small subunit of Antirrhinum majus) [Orlova 2009]; 0.0532 mM for farnesyl diphosphate (GGPPS2) [Orlova 2009]; 0.0589 mM for dimethylallyl diphosphate (heterodimer of GGPPS1 with geranyl phosphate synthase small subunit of Antirrhinum majus) [Orlova 2009]
Localisation in Nicotiana tabacum: plastid [Orlova 2009]
Variants in Nicotiana tabacum: isoforms GGPPS2 and GGPPS1 can form functional heterodimers with heterologously expressed geranyl phosphate synthase small subunit of Antirrhinum majus. The formation of chimeric GPPS in transgenic plants also results in leaf chlorosis, increased light sensitivity, and dwarfism due to decreased levels of chlorophylls, carotenoids, and gibberellins. Transgenic plants have reduced levels of sesquiterpene emission [Orlova 2009]
Subunits in Nicotiana tabacum: isoforms GGPPS2 and GGPPS! can form functional heterodimers with heterologously expressed geranyl phosphate synthase small subunit of Antirrhinum majus [Orlova 2009]

Protein in Solanum lycopersicum: GGPS2 (Q1A7S9), GGPS1 (Q1A7T0) (GGPS2 (Q1A7S9): GGPPS2; cv. Castlemart, genes/isozymes GGPS1 and GGPS2; GGPS1 (Q1A7T0): GGPPS1; cv. Castlemart, genes/isozymes GGPS1 and GGPS2) [Ament 2006]
Natural substrates and products in Solanum lycopersicum: emission of the GGPP-derived volatile terpenoid (E,E)-4,8,12-trimethyltrideca-1,3,7,11-tetraene correlates with expression of GGPS1 [Ament 2006]; trans,trans-farnesyl diphosphate + isopentenyl diphosphate -> diphosphate + geranylgeranyl diphosphate [Ament 2006]
Metals and ions in Solanum lycopersicum: Mg2+ [Ament 2006]
Activators (+) in Solanum lycopersicum: isozyme GGPS1 expression is induced in leaves by spider mite Tetranychus urticae feeding and mechanical wounding in wild type tomato but not in the jasmonic acid-response mutant def-1 and the salicylic acid-deficient transgenic NahG line, overview [Ament 2006]; isozyme GGPS2 is not induced in leaves by spider mite-feeding, wounding, jasmonic acid or methyl salicylate, overview [Ament 2006]
Localisation in Solanum lycopersicum: chloroplast [Ament 2006]
Source tissue in Solanum lycopersicum: flower (predominantly isozyme GGPS2) [Ament 2006]; fruit (ripening, predominantly isozyme GGPS2) [Ament 2006]; leaf (predominantly isozyme GGPS1) [Ament 2006]
Variants in Solanum lycopersicum: isozyme GGPS1 expression is induced in leaves by spider mite Tetranychus urticae feeding and mechanical wounding in wild type tomato but not in the jasmonic acid-response mutant def-1 and the salicylic acid-deficient transgenic NahG line, isozyme GGPS2 is not induced in leaves by spider mite-feeding, wounding, jasmonic acid or methyl salicylate, overview [Ament 2006]; isozyme GGPS1 expression is induced in leaves by spider mite Tetranychus urticae feeding and mechanical wounding in wild type tomato but not in the jasmonic acid-response mutant def-1 and the salicylic acid-deficient transgenic NahG line, overview [Ament 2006]
Subunits in Solanum lycopersicum: x * 39000, about, isozyme GGPPS2, sequence calculation [Ament 2006]; x * 39900, about, isozyme GGPPS1, sequence calculation [Ament 2006]
Molecular weight in Solanum lycopersicum: 39000 Da (x * 39000, about, isozyme GGPPS2, sequence calculation) [Ament 2006]; 39900 Da (x * 39900, about, isozyme GGPPS1, sequence calculation) [Ament 2006]
pH optimum in Solanum lycopersicum: 8 (assay at) [Ament 2006]
Temperature optimum in Solanum lycopersicum: 30 °C (assay at) [Ament 2006]
Cloning in Solanum lycopersicum: gene GGPS1, DNA and amino acid sequence determination and analysis, expression analysis, phylogenetic analysis [Ament 2006]; gene GGPS2, DNA and amino acid sequence determination and analysis, expression analysis, phylogenetic analysis [Ament 2006]
Names used in Solanum lycopersicum: GGPP synthase [Ament 2006]; leaf-specific geranylgeranyl pyrophosphate synthase [Ament 2006]; the enzyme belongs to a group of short-chain prenyltransferases [Ament 2006]

Protein in Choristoneura fumiferana: U3RD44 [Barbar 2013]
Reaction and mechanism in Choristoneura fumiferana: (2E,6E)-farnesyl diphosphate + isopentenyl diphosphate = diphosphate + geranylgeranyl diphosphate (the condensation of isopentenyl diphosphate to (2E,6E)-farnesyl diphosphate by GGPPS is a bi-substrate/biproduct (bi-bi) reaction, where the two products are geranylgeranyl diphosphate and diphosphate, which is cleaved from (2E,6E)-farnesyl diphosphate. The inhibitory pattern observed by geranylgeranyl diphosphate indicates a compulsory ordered mechanism for isopentenyl diphosphate and (2E,6E)-farnesyl diphosphate binding the enzyme from Choristoneura fumiferana) [Barbar 2013]
Natural substrates and products in Choristoneura fumiferana: (2E,6E)-farnesyl diphosphate + isopentenyl diphosphate -> diphosphate + geranylgeranyl diphosphate [Barbar 2013]; enzyme geranylgeranyl diphosphate synthase catalyzes the condensation of the non-allylic diphosphate, isopentenyl diphosphate, with allylic diphosphates to generate a C20 prenyl chain [Barbar 2013]
Substrates and products in Choristoneura fumiferana: (2E,6E)-farnesyl diphosphate + isopentenyl diphosphate -> diphosphate + geranylgeranyl diphosphate (preferred reaction) [Barbar 2013]; dimethylallyl diphosphate + 2 isopentenyl diphosphate -> 2 diphosphate + (2Z,6Z)-farnesyl diphosphate (the enzyme also performs the synthesis of farnesyl diphosphate from dimethylallyl diphosphate and isopentenyl diphosphate, reaction of EC 2.5.1.92) [Barbar 2013]; geranyl diphosphate + isopentenyl diphosphate -> ? (the enzyme also performs the synthesis of farnesyl diphosphate from geranyl diphosphate and isopentenyl diphosphate, reaction of EC 2.5.1.10. The enzyme prefers farnesyl diphosphate over other allylic substrates for coupling with IPP, it behaves like a type-III geranylgeranyl diphosphate synthase. Ligand binding strutcure, overview) [Barbar 2013]
Metals and ions in Choristoneura fumiferana: Mg2+ (required, activates) [Barbar 2013]; Mn2+ (required, activates up to 5 mM, inhibitory above 5 mM) [Barbar 2013]
Inhibitors (-) in Choristoneura fumiferana: (2E,6E)-farnesyl diphosphate (the enzyme shows substrate inhibition by its FPP substrate at low IPP concentration, suggesting the existence of a mechanism that may regulate intracellular FPP pools) [Barbar 2013]; geranylgeranyl diphosphate (the enzyme shows product inhibition) [Barbar 2013]; Mn2+ (required, activates up to 5 mM, inhibitory above 5 mM) [Barbar 2013]
Ki in Choristoneura fumiferana: 0.0165 mM for (2E,6E)-farnesyl diphosphate (pH 7.0, 37°C, recombinant enzyme) [Barbar 2013]
KM in Choristoneura fumiferana: Michaelis-Menten kinetics [Barbar 2013]
Function in Choristoneura fumiferana: molecular homology modeling with CfGGPPS as model sequence and PDB entries 2E8V and 2Q80 (yeast and human GGPPSs) as templates, ligand binding analysis, overview [Barbar 2013]; physiological function (enzyme geranylgeranyl diphosphate synthase catalyzes the condensation of the non-allylic diphosphate, isopentenyl diphosphate, with allylic diphosphates to generate the C20 prenyl chain used for protein prenylation and diterpenoid biosynthesis) [Barbar 2013]
pH optimum in Choristoneura fumiferana: 7 [Barbar 2013]
Temperature optimum in Choristoneura fumiferana: 37 °C [Barbar 2013]
Cloning in Choristoneura fumiferana: DNA and amino acid sequence determination and analysis, recombinant expression of His-tagged enzyme in Escherichia coli strain Rosetta (DE3) [Barbar 2013]
Purification in Choristoneura fumiferana: recombinant His-tagged enzyme from Escherichia coli strain Rosetta (DE3) by metal affinity chromatography [Barbar 2013]
Names used in Choristoneura fumiferana: GGPPS [Barbar 2013]; type-III GGPPS [Barbar 2013]

Protein in Taxus baccata: studied in [Laskaris 2000]
Natural substrates and products in Taxus baccata: (E,E)-farnesyl diphosphate + isopentenyl diphosphate -> geranylgeranyl diphosphate + diphosphate (enzyme regulates taxane biosynthesis) [Laskaris 2000]; dimethylallyl diphosphate + 3 isopentenyl diphosphate -> geranylgeranyl diphosphate + 3 diphosphate (low activity) [Laskaris 2000]; geranyl diphosphate + 2 isopentenyl diphosphate -> geranylgeranyl diphosphate + 2 diphosphate [Laskaris 2000]
Substrates and products in Taxus baccata: (E,E)-farnesyl diphosphate + isopentenyl diphosphate -> geranylgeranyl diphosphate + diphosphate [Laskaris 2000]
Metals and ions in Taxus baccata: Mg2+ (required for activity) [Laskaris 2000]; Mg2+ (maximal activity at 2 mM together with Mn2+ at 3 mM) [Laskaris 2000]; Mn2+ (required for activity) [Laskaris 2000]; Mn2+ (most effective divalent cation, maximal activity at 3 mM) [Laskaris 2000]; Zn2+ (least effective divalent cation) [Laskaris 2000]
KM in Taxus baccata: 0.0015 mM for isopentenyl diphosphate [Laskaris 2000]; 0.00246 mM for farnesyl diphosphate [Laskaris 2000]; 0.0127 mM for dimethylallyl diphosphate [Laskaris 2000]
Specific activity in Taxus baccata: 13.8 µmol/min/mg [Laskaris 2000]
Localisation in Taxus baccata: enzyme seems to be membrane associated [Laskaris 2000]
Source tissue in Taxus baccata: cell suspension culture [Laskaris 2000]
Subunits in Taxus baccata: dimer (2 * 38000, SDS-PAGE) [Laskaris 2000]
Molecular weight in Taxus baccata: 38000 Da (2 * 38000, SDS-PAGE) [Laskaris 2000]; 76000 Da (gel filtration) [Laskaris 2000]
pH optimum in Taxus baccata: 6.9-7.2 [Laskaris 2000]
Purification in Taxus baccata: ammonium sulfate, phenyl Sepharose 6, Mono Q, Tosohaas-G3000, Mono P [Laskaris 2000]

Protein in Hevea brasiliensis: GGPS (Q94ID7) [Takaya 2003]
Natural substrates and products in Hevea brasiliensis: (E,E)-farnesyl diphosphate + isopentenyl diphosphate -> geranylgeranyl diphosphate + diphosphate [Takaya 2003]; dimethylallyl diphosphate + 3 isopentenyl diphosphate -> geranylgeranyl diphosphate + 3 diphosphate [Takaya 2003]; geranyl diphosphate + 2 isopentenyl diphosphate -> geranylgeranyl diphosphate + 2 diphosphate [Takaya 2003]
Metals and ions in Hevea brasiliensis: Mg2+ (maximal activity at 5 mM) [Takaya 2003]; Mg2+ (required for activity) [Takaya 2003]; Mn2+ (required for activity) [Takaya 2003]; Mn2+ (recombinant enzyme, maximal activity at 0.1 mM, inhibition at high concentrations) [Takaya 2003]
KM in Hevea brasiliensis: 0.00234 mM for geranyl diphosphate [Takaya 2003]; 0.00678 mM for farnesyl diphosphate [Takaya 2003]; 0.0115 mM for dimethylallyl diphosphate [Takaya 2003]; 0.024 mM for isopentenyl diphosphate [Takaya 2003]
Specific activity in Hevea brasiliensis: 0.123 µmol/min/mg (recombinant enzyme) [Takaya 2003]
Source tissue in Hevea brasiliensis: flower [Takaya 2003]; latex (low expression level) [Takaya 2003]; leaf [Takaya 2003]; petiole (low expression level) [Takaya 2003]
pH optimum in Hevea brasiliensis: 8-9 (recombinant enzyme) [Takaya 2003]
Cloning in Hevea brasiliensis: expression in Escherichia coli [Takaya 2003]
Purification in Hevea brasiliensis: recombinant his-tagged enzyme, Ni2+-column [Takaya 2003]

References:
[Sagami 1985a] Sagami, H.; Ogura, K. Geranylpyrophosphate synthetase-geranylgeranylpyrophosphate synthetase from Micrococcus luteus (1985), Methods Enzymol., 110, 188-192.
[Sagami 1981a] Sagami, H.; Ogura, K. Geranylgeranyl pyrophosphate synthetase lacking geranyl-transferring activity from Micrococcus luteus (1981), J. Biochem., 89, 1573-1580.
[Ogura 1985] Ogura, K.; Nishino, T.; Shinka, T.; Seto, S. Prenyltransferases of pumpkin fruit (1985), Methods Enzymol., 110, 167-171.
[Laferriere 1991] Laferriere, A.; Beyer, P. Purification of geranylgeranyl diphosphate synthase from Sinapis alba etioplasts (1991), Biochim. Biophys. Acta, 1077, 167-172.
[Wiedemann 1993] Wiedemann, M.; Misawa, N.; Sandmann, G. Purification and enzymatic characterization of the geranylgeranyl pyrophosphate synthase from Erwinia uredovora after expression in Escherichia coli (1993), Arch. Biochem. Biophys., 306, 152-157.
[Shinka 1974] Shinka, T.; Ogura, K.; Seto, S. Farnesyl pyrophosphate and geranylgeranyl pyrophosphate synthases during Cucurbito pepo germination (1974), Phytochemistry, 13, 2103-2106.
[Ogura 1972] Ogura, K.; Shinka, T.; Seto, S. The purification and properties of geranylgeranyl pyrophosphate synthetase from pumpkin fruit (1972), J. Biochem., 72, 1101-1108.
[Shinka 1975] Shinka, T.; Ogura, K.; Seto, S. Comparative specificity of geranylgeranyl pyrophosphate synthetase of Micrococcus lysodeikticus and pumpkin (1975), J. biochem., 78, 1177-1181.
[Laskaris 2000] Laskaris, G.; van der Heijden, R.; Verpoorte, R. Purification and partial characterization of geranylgeranyl diphosphate synthase, from Taxus baccata cell cultures. An enzyme that regulates taxane biosynthesis (2000), Plant Sci., 153, 97-105.
[Takaya 2003] Takaya, A.; Zhang, Y.W.; Asawatreratanakul, K.; Wititsuwannakul, D.; Wititsuwannakul, R.; Takahashi, S.; Koyama, T. Cloning, expression and characterization of a functional cDNA clone encoding geranylgeranyl diphosphate synthase of Hevea brasiliensis (2003), Biochim. Biophys. Acta, 1625, 214-220.
[Kloer 2006] Kloer, D.P.; Welsch, R.; Beyer, P.; Schulz, G.E. Structure and reaction geometry of geranylgeranyl diphosphate synthase from Sinapis alba (2006), Biochemistry, 45, 15197-15204.
[Yoshida 2006] Yoshida, T.; Asanuma, M.; Grossmann, L.; Fuse, M.; Shibata, T.; Yonekawa, T.; Tanaka, T.; Ueno, K.; Yasuda, T.; Saito, Y.; Tatsuno, I. Geranylgeranyl-pyrophosphate (GGPP) synthase is down-regulated during differentiation of osteoblastic cell line MC3T3-E1 (2006), FEBS Lett., 580, 5203-5207.
[Ament 2006] Ament, K.; Van Schie, C.C.; Bouwmeester, H.J.; Haring, M.A.; Schuurink, R.C. Induction of a leaf specific geranylgeranyl pyrophosphate synthase and emission of (E,E)-4,8,12-trimethyltrideca-1,3,7,11-tetraene in tomato are dependent on both jasmonic acid and salicylic acid signaling pathways (2006), Planta, 224, 1197-1208.
[Noike 2008] Noike, M.; Katagiri, T.; Nakayama, T.; Koyama, T.; Nishino, T.; Hemmi, H. The product chain length determination mechanism of type II geranylgeranyl diphosphate synthase requires subunit interaction (2008), FEBS J., 275, 3921-3933.
[Noike 2009] Noike, M.; Katagiri, T.; Nakayama, T.; Nishino, T.; Hemmi, H. Effect of mutagenesis at the region upstream from the G(Q/E) motif of three types of geranylgeranyl diphosphate synthase on product chain-length (2009), J. Biosci. Bioeng., 107, 235-239.
[Orlova 2009] Orlova, I.; Nagegowda, D.A.; Kish, C.M.; Gutensohn, M.; Maeda, H.; Varbanova, M.; Fridman, E.; Yamaguchi, S.; Hanada, A.; Kamiya, Y.; Krichevsky, A.; Citovsky, V.; Pichersky, E.; Dudareva, N. The small subunit of snapdragon geranyl diphosphate synthase modifies the chain length specificity of tobacco geranylgeranyl diphosphate synthase in planta (2009), Plant Cell, 21, 4002-4017.
[Weivoda 2011] Weivoda, M.M.; Hohl, R.J. The effects of direct inhibition of geranylgeranyl pyrophosphate synthase on osteoblast differentiation (2011), J. Cell. Biochem., 112, 1506-1513.
[Jia 2016] Jia, W.J.; Jiang, S.; Tang, Q.L.; Shen, D.; Xue, B.; Ning, W.; Li, C.J. Geranylgeranyl diphosphate synthase modulates fetal lung branching morphogenesis possibly through controlling K-Ras prenylation (2016), Am. J. Pathol., 186, 1454-1465.
[Barbar 2013] Barbar, A.; Couture, M.; Sen, S.E.; Beliveau, C.; Nisole, A.; Bipfubusa, M.; Cusson, M. Cloning, expression and characterization of an insect geranylgeranyl diphosphate synthase from Choristoneura fumiferana (2013), Insect Biochem. Mol. Biol., 43, 947-958.